Data on one enzyme class from the literature (BRENDA)
Reaction: 2-amino-5-chlorophenol + O2 = 2-amino-5-chloromuconate 6-semialdehyde

Substrates and products:
- no substrates: 4-methylcatechol, 4-chlorocatechol, 2,4-dihydroxybenzoic acid, o-nitrophenol, p-nitrophenol, and 4-nitrocatechol; Comamonas testosteroni [Wu 2005]
- 2-amino-5-chlorophenol + O2 -> 2-amino-5-chloromuconate 6-semialdehyde (68% of the activity with 2-aminophenol); Comamonas testosteroni [Wu 2005]
- 2-aminophenol + O2 -> ?; Comamonas testosteroni [Wu 2005]
- catechol + O2 -> ? (5% of the activity with 2-aminophenol); Comamonas testosteroni [Wu 2005]
- protocatechuate + O2 -> ? (33% of the activity with 2-aminophenol); Comamonas testosteroni [Wu 2005]

Inhibitors (-):
- Ca2+ (2 mM, 79% residual activity); Comamonas testosteroni [Wu 2005]
- Cd2+ (2 mM abolishes enzyme activity completely); Comamonas testosteroni [Wu 2005]
- Co2+ (2 mM abolishes enzyme activity completely); Comamonas testosteroni [Wu 2005]
- Cu2+ (2 mM, 2.9% residual activity); Comamonas testosteroni [Wu 2005]
- EDTA (2 mM, 50% residual activity); Comamonas testosteroni [Wu 2005]
- Fe2+ (2 mM, 57% residual activity. Not inhibitory in presence of ascorbate); Comamonas testosteroni [Wu 2005]
- H2O2 (2 mM, complete loss of activity); Comamonas testosteroni [Wu 2005]
- Mg2+ (2 mM, 91% residual activity); Comamonas testosteroni [Wu 2005]
- Mn2+ (2 mM, 31% residual activity); Comamonas testosteroni [Wu 2005]
- Ni2+ (2 mM abolishes enzyme activity completely); Comamonas testosteroni [Wu 2005]
- Zn2+ (2 mM abolishes enzyme activity completely); Comamonas testosteroni [Wu 2005]

KM:
- 0.00077 mM for 2-amino-5-chlorophenol (pH 8.0, 22°C); Comamonas testosteroni [Wu 2005]
- 0.00089 mM for 2-Aminophenol (pH 8.0, 22°C); Comamonas testosteroni [Wu 2005]

Specific activity:
- 29.7 µmol/min/mg (pH 8.0, 22°C); Comamonas testosteroni [Wu 2005]

Subunits:
- tetramer (2 * 33000, alpha-subunit, + 2 * 38000, beta-subunit, SDS-PAGE); Comamonas testosteroni [Wu 2005]

Molecular weight:
- 130000 Da (gel filtration); Comamonas testosteroni [Wu 2005]
- 33000 Da (2 * 33000, alpha-subunit, + 2 * 38000, beta-subunit, SDS-PAGE); Comamonas testosteroni [Wu 2005]
- 38000 Da (2 * 33000, alpha-subunit, + 2 * 38000, beta-subunit, SDS-PAGE); Comamonas testosteroni [Wu 2005]

Cloning:
- expression in Escherichia coli; Comamonas testosteroni [Wu 2005]

Enzyme: EC 1.13.11.76: 2-amino-5-chlorophenol 1,6-dioxygenase.
Class: Oxidoreductases > Acting on single donors with incorporation of molecular oxygen (oxygenases) > With incorporation of two atoms of oxygen
Synonyms: cnbC, CnbcA
MetaCyc pathways: 4-chloronitrobenzene degradation
Protein:
- cnbCa (Q6J1Z5) (subunit alpha); Comamonas testosteroni [Wu 2005]
Names used:
- CnbcA; Comamonas testosteroni [Wu 2005]

References:
[Wu 2005] Wu, J.F.; Sun, C.W.; Jiang, C.Y.; Liu, Z.P.; Liu, S.J. A novel 2-aminophenol 1,6-dioxygenase involved in the degradation of p-chloronitrobenzene by Comamonas strain CNB-1: purification, properties, genetic cloning and expression in Escherichia coli (2005), Arch. Microbiol., 183, 1-8.